Text mining of the figure suggests these Homo sapiens genes: NF1, PTEN, MTOR, RHEB

Caption: Activation of the mammalian target of rapamycin (mTOR) pathway can result from numerous glioma-associated genetic changes. Inactivation of the NF1 gene results in increased RAS activity, which in turn leads to activation of phosphoinositol-3-kinase and Akt. Increased Akt activity leads to increased mTOR activation, either by direct activation of mTOR or via phosphorylation and inactivation of the TSC signaling complex. Loss of TSC gene function results in increased RAS homolog enriched in brain activity, which in turn results in increased mTOR activity. In addition, the PTEN tumor suppressor gene is frequently mutationally inactivated in gliomas, leading to increased phosphoinositol-3-kinase activity and mTOR activation. Similarly, mutational activation or constitutive signaling through receptor tyrosine kinases, such as EGFR, results in RAS and phosphoinositol-3-kinase hyperactivation and downstream increased mTOR pathway activation.
Paper: Using Neurofibromatosis-1 to Better Understand and Treat Pediatric Low-Grade Glioma. David H. Gutmann. J Child Neurol. ;23(10):1186-1194. PMC2581748, F2
Pathway figure: Activation of the mammalian target of rapamycin (mTOR) pathway can result from numerous glioma-associated genetic changes
